# AIM2+CASP1+PYCARD
Organism: Homo sapiens
Identifier: complex of O14862_P29466_Q9ULZ3

Regulation collected from pathway and interaction resources:
1. EIF2AK2 (Interferon-induced, double-stranded RNA-activated protein kinase) activates AIM2+CASP1+PYCARD [SIGNOR; PMID 22801494]

Intercellular roles and location: intracellular